# ERG6, sterol 24-C-methyltransferase (Saccharomyces cerevisiae S288c)

Lipid-related gene in the LIPID MAPS Proteome Database (LMP007192). Gene ID 855003. UniProt P25087.

Synonyms: ISE1; LIS1; SED6; VID1
EC Number: 2.1.1.41
Catalytic Activity: S-adenosyl-L-methionine + 5-alpha-cholesta- 8,24-dien-3-beta-ol = S-adenosyl-L-homocysteine + 24-methylene-5- alpha-cholest-8-en-3-beta-ol.
Function: Catalyzes the methyl transfer from S-adenosyl-methionine to the C-24 of zymosterol to form fecosterol.
Pathway: Steroid metabolism; ergosterol biosynthesis; ergosterol from zymosterol: step 1/5.
Similarity: Belongs to the class I-like SAM-binding methyltransferase superfamily. Erg6/SMT family
Similarity: Belongs to the class I-like SAM-binding methyltransferase superfamily. Erg6/SMT family. {ECO:0000255 PROSITE-ProRule:PRU01022}.
Subunit: Interacts with ERG28. {ECO:0000269 PubMed:15522820, ECO:0000269 PubMed:15995173}.
KEGG pathways: Biosynthesis of secondary metabolites; Ergocalciferol biosynthesis; Metabolic pathways; Steroid biosynthesis
BioCyc pathways: ergosterol biosynthesis; ergosterol biosynthesis I; superpathway of ergosterol biosynthesis; superpathway of ergosterol biosynthesis I
GO function: sterol 24-C-methyltransferase activity (IDA)
GO process: ergosterol biosynthetic process (IMP)
GO component: endoplasmic reticulum (IDA); lipid particle (IDA)
Domains: ERG6; Methyltransferase type 11; S-adenosyl-L-methionine-dependent methyltransferase; Sterol methyltransferase C-terminal